MNXR101670: Mn2+ exchange

Reaction: Mn(2+) (MNXM2255) [side 1] = Mn(2+) (MNXM2255) [side 2]
Mass and charge balanced. Transport between compartments.
Compounds:
- Mn(2+) (MNXM2255; chebi:29035), Mn, charge 2, SMILES [Mn+2]

The same reaction in each source database:
- BiGG EX_mn2_e (Mn2+ exchange): Manganese [model boundary] = Manganese [extracellular]
- BiGG MN2tipp (Manganese transport in via permease (no H+)): Manganese [periplasm] = Manganese [cytosol]
- BiGG MN2tpp (Manganese transport in via permease (no H+)): Manganese [cytosol] = Manganese [periplasm]
- BiGG MNtex (Manganese (Mn+2) transport via diffusion (extracellular to periplasm)): Manganese [periplasm] = Manganese [extracellular]
- MetaCyc RXN0-16: Mn2+ [outside] => Mn2+ [inside]
- MetaCyc TRANS-RXN0-487 (Mn2+ export): Mn2+ [inside] => Mn2+ [outside]
- Rhea 28699: Mn(2+)(in) = Mn(2+)(out)
- ModelSEED rxn08947 (RXN0-16.cp; Manganese (Mn+2) transport via diffusion; Mn2+ export; manganese transport in via permease (no H+)): Mn2+ [outside] = Mn2+ [inside]
- ModelSEED rxn08952 (Manganese (Mn+2) transport via diffusion (extracellular to periplasm); MNtex; Manganese (Mn+2) transport via diffusion; Mn2+ export; RXN0-16.cp; manganese transport in via permease (no H+)): Mn2+ [inside] = Mn2+ [outside]
- ModelSEED rxn29671 (TRANS-RXNAVI-26549.ce.brachyexp.MN+2_MN+2; Manganese (Mn+2) transport via diffusion; Mn2+ export; RXN0-16.cp; manganese transport in via permease (no H+)): Mn2+ [outside] = Mn2+ [inside]
- VMH MN2tex: Mn2+ [extracellular] => Mn2+ [periplasm]
